GPM6A (Homo sapiens): relations recorded in Comparative Toxicogenomics Database
Pathway Commons computed the links between genes from records about chemicals. Many just mean that two genes share a chemical or a treatment in the cited papers.

GPM6A has its expression controlled by NOG [PMID 27188386]; TGFB1 [PMID 30165855].
GPM6A has its state changed by AQP7 [PMID 11972053, 32406909]; AQP9 [PMID 11972053, 19341753, 32406909]; AS3MT [PMID 28537708, 32406909]; CTSL [PMID 23968587, 32406909]; GSTO1 [PMID 16930657, 32406909]; PNP [PMID 12928150, 19248796, 32406909]; SLCO1B1 [PMID 16479312, 32406909].
GPM6A is affected by 17beta-estradiol [PMID 30165855]; Arsenic Trioxide [PMID 15761015]; CGP 52608 [PMID 28238834]; N-Nitrosopyrrolidine [PMID 32234424]; O-methyleugenol [PMID 32234424]; aflatoxin B1 [PMID 22100608, 30157460, 32234424]; arsenite(3-) [PMID 32406909]; benzo[a]pyrene [PMID 27901495, 30157460, 32234424]; bis(2-ethylhexyl) phthalate [PMID 31163220]; bisphenol A [PMID 31601247, 37664457]; cobalt dichloride [PMID 17553155]; cocaine [PMID 12629581]; cytarabine [PMID 21198554]; dorsomorphin [PMID 27188386]; entinostat [PMID 26272509, 27188386]; fonofos [PMID 22847954]; fulvestrant [PMID 31601247]; ivermectin [PMID 32959892]; lead(0) [PMID 28903495]; mercury dibromide [PMID 26272509]; methylmercury chloride [PMID 28001369, 34089799]; ozone [PMID 35430440]; parathion [PMID 22847954]; phenylmercury acetate [PMID 26272509, 27188386]; sodium arsenite [PMID 32068019, 34032870].
GPM6A is affected by terbufos [PMID 22847954]; theophylline [PMID 16083514]; trichostatin A [PMID 24935251, 26272509, 27188386]; triclosan [PMID 30510588]; valproic acid [PMID 19101580, 23179753, 24383497, 24935251, 26272509, 27188386 and 1 more].
GPM6A is in a complex with G3BP1; RORA.